Iron Chelating Agents
Rattus norvegicus, Comparative Toxicogenomics Database, MeSH D007502

Effects on cell and tissue processes:
- Iron Chelating Agents inhibits the reaction [Vitamin A results in increased apoptotic DNA fragmentation], in Sertoli Cells, Cells, Cultured (PMID 11200098)
- [[Adrenochrome results in increased xenobiotic metabolic process] which results in increased metabolism of N'-(1-(2-(4-(4,4,5,5-tetramethyl-1,3,2-dioxaborolan-2-yl)benzyloxy)phenyl)ethylidene)isonicotinohydrazide] which results in increased chemical synthesis of Iron Chelating Agents, in Myoblasts, Cardiac, Cell Line (PMID 27744045)
- [[Epinephrine results in increased xenobiotic metabolic process] which results in increased metabolism of N'-(1-(2-(4-(4,4,5,5-tetramethyl-1,3,2-dioxaborolan-2-yl)benzyloxy)phenyl)ethylidene)isonicotinohydrazide] which results in increased chemical synthesis of Iron Chelating Agents, in Myoblasts, Cardiac, Cell Line (PMID 27744045)
